Relations of Homo sapiens TUBB in Comparative Toxicogenomics Database, through Pathway Commons
Pathway Commons computed the links between genes from records about chemicals. Many just mean that two genes share a chemical or a treatment in the cited papers.

TUBB has its expression controlled by INS [PMID 28628672]; PPARA [PMID 19710929]; TP53 [PMID 16080190].
TUBB has its state changed by AQP7 [PMID 11972053, 32406909]; AQP9 [PMID 11972053, 19341753, 32406909]; AS3MT [PMID 28537708, 32406909]; ATOX1 [PMID 15359738, 32278528]; ATP7A [PMID 11350187, 14985339, 15359738, 15467011, 15923132, 21336677 and 5 more]; ATP7B [PMID 15359738, 16549536, 24368744, 24522273, 32278528]; CLDN3 [PMID 15359738, 23053666]; CLDN4 [PMID 15359738, 23053666]; CTSL [PMID 23968587, 32406909]; FLOT1 [PMID 22669515, 25895662]; FLOT2 [PMID 22669515, 25895662]; GSTO1 [PMID 16930657, 32406909]; MTHFR [PMID 15359738, 24583748]; OGA; PNP [PMID 12928150, 19248796, 32406909]; SCO1 [PMID 15359738, 21563821]; SCO2 [PMID 15359738, 21563821, 23345593]; SELENBP1 [PMID 15359738, 23720494]; SLC31A1 [PMID 15359738, 25594011, 32278528]; SLC31A2 [PMID 15359738, 24522273]; SLCO1B1 [PMID 16479312, 32406909]; SMIM1 [PMID 15359738, 23720494].
TUBB is affected by (-)-demecolcine [PMID 23649840]; 17beta-hydroxy-17-methylestra-4,9,11-trien-3-one [PMID 17152098]; 2,4-dibromophenyl 2,4,6-tribromophenyl ether [PMID 31675489]; 2-methylcholine [PMID 21179406]; 3-isobutyl-1-methyl-7H-xanthine [PMID 28628672]; 4-hydroxyphenyl retinamide [PMID 16671099]; 5-fluorouracil [PMID 17039268]; Acetylglucosamine [PMID 18047607]; Arsenic [PMID 17499915, 25304211]; Bisphenol B [PMID 34186270]; Copper; Delta(9)-tetrahydrocannabinol [PMID 18454173]; Docetaxel [PMID 16080190]; Enterolactone [PMID 19167446]; Lactic Acid [PMID 30851411]; N(alpha)-methyl-L-tryptophan [PMID 31054353]; N-nitrosodiethylamine [PMID 21527772]; Nicotine [PMID 16949557]; Salinomycin [PMID 19682730]; Selenium [PMID 19244175]; Vincristine [PMID 23649840]; Vitamin E [PMID 19244175]; acrylamide [PMID 32763439]; aristolochic acid A [PMID 33212167]; arsenite(3-) [PMID 32406909].
TUBB is affected by azathioprine [PMID 22623647]; beauvericin [PMID 32407736]; benzatropine [PMID 34122009]; benzo[a]pyrene [PMID 20064835, 27901495, 28651000, 32234424]; benzo[a]pyrene diol epoxide I [PMID 20382639]; beta-naphthoflavone [PMID 19737606]; biochanin A [PMID 12111696]; bisphenol A [PMID 25047013, 28628672, 30903817, 31601247, 34186270]; bisphenol F [PMID 34186270]; cannabidiol [PMID 34122009]; carmustine [PMID 15980968]; chloropicrin [PMID 26352163, 28476498]; cisplatin [PMID 19561079]; clozapine [PMID 34122009]; cobalt dichloride [PMID 19320972, 19376846]; coumarin [PMID 35688186]; coumestrol [PMID 19167446]; crocidolite asbestos [PMID 29553831]; cyclosporin A [PMID 21632981, 25562108]; cylindrospermopsin [PMID 27494769]; dexamethasone [PMID 28628672]; dopamine [PMID 24675778]; doxorubicin [PMID 16579640, 29803840]; enniatin [PMID 32407736]; enzyme inhibitor [PMID 23301498].
TUBB is affected by fulvestrant [PMID 31601247]; genistein [PMID 16705744]; indometacin [PMID 28628672]; isoflavones [PMID 17374662]; ivermectin [PMID 32959892]; lead(II) chloride [PMID 24419708]; leflunomide [PMID 28988120]; methyl methanesulfonate [PMID 23649840]; palbociclib [PMID 22869556]; paracetamol [PMID 29067470]; perfluorooctanoic acid [PMID 36326898]; pinosylvin [PMID 23333577]; pirinixic acid [PMID 19710929]; progesterone [PMID 18037150, 23012394, 23018184]; quercetin [PMID 19207037, 21632981]; retinoid [PMID 28886987]; ribonucleotide; rigosertib [PMID 22351695]; silicon dioxide [PMID 25895662]; sodium arsenite [PMID 21925251, 28595984, 30528433, 34032870]; sunitinib [PMID 31533062]; thapsigargin [PMID 21692457, 22378314]; titanium dioxide [PMID 21439344]; tris(2-butoxyethyl) phosphate [PMID 29024780]; tunicamycin [PMID 22378314, 29453283].
TUBB is affected by urethane [PMID 28818685]; valproic acid [PMID 15901671, 23179753, 29154799]; withaferin A [PMID 24297176]; zoledronic acid [PMID 24714768].
TUBB is in a complex with G3BP1.